Possible Homo sapiens genes, matched automatically to the figure's text: CCDC22, COMMD8, COMMD1

Caption: . Role of CCDC22-COMMD complexes in NF-κB pathway regulation.
Paper: CCDC22 deficiency in humans blunts activation of proinflammatory NF-κB signaling. Petro Starokadomskyy, et al. J Clin Invest. 2013 May 1;123(5):2244-2256. PMC3635737, F8
Pathway figure: CCDC22 deficiency in humans blunts activation of proinflammatory NFKB signaling
